zanhic acid (cpd28854) in ModelSEED biochemistry

formula C30H46O7, charge 0, mass 518.689

Synonyms: zhanic acid

Formed in:
- CPD2GG-5266 <=> zanhic acid (rxn28834, EC 4.1.21.-)
Consumed in:
- zanhic acid <=> 3-glc-glc-glc, 23-ara, 28-ara-rha-xyl zhanic acid (rxn28832, EC 2.4.-.-)